pendimethalin
Xenopus laevis, Comparative Toxicogenomics Database, MeSH C030856

Interactions in context:
- pendimethalin inhibits the reaction [[6-fluorotestosterone co-treated with Norgestrel] binds to and results in increased activity of AR.L protein] (PMID 33049310)
- pendimethalin binds to and results in increased activity of ESR1.L protein (PMID 33049310)
- pendimethalin binds to and results in increased activity of ESR2.L protein (PMID 33049310)
